Glycolysis / Gluconeogenesis (ec00010)

Organism: Escherichia coli K-12 MG1655
Source: ECMDB

Reactions of these enzymes among the pathway's metabolites:
1. 2-Phospho-D-glyceric acid => 3-Phospho-D-glycerate (R01518; PMID 22102590); enzyme: 2,3-bisphosphoglycerate-dependent phosphoglycerate mutase (gpmA), 2,3-bisphosphoglycerate-independent phosphoglycerate mutase (gpmI), Probable phosphoglycerate mutase gpmB (gpmB)
2. alpha-D-Glucose <=> b-D-Glucose (R01602); enzyme: Aldose 1-epimerase (galM)
3. D-Glucose + Adenosine triphosphate => Hydrogen ion + Adenosine diphosphate + beta-D-Glucose 6-phosphate + ADP; enzyme: Glucokinase (glk)
4. Glucose 1-phosphate <=> Glucose 6-phosphate (R00959; PMID 21988831); enzyme: Phosphoglucomutase (pgm)
5. Glucose 6-phosphate => Fructose 6-phosphate (PMID 22102590); enzyme: Glucose-6-phosphate isomerase (pgi)
6. Fructose 6-phosphate + Adenosine triphosphate => Fructose 1,6-bisphosphate + Adenosine diphosphate + Hydrogen ion + ADP; enzyme: 6-phosphofructokinase isozyme 1 (pfkA), 6-phosphofructokinase isozyme 2 (pfkB)
7. Fructose 1,6-bisphosphate <=> D-Glyceraldehyde 3-phosphate + Dihydroxyacetone phosphate; enzyme: Fructose-bisphosphate aldolase class 1 (fbaB), Fructose-bisphosphate aldolase class 2 (fbaA)
8. D-Glyceraldehyde 3-phosphate + Dihydroxyacetone phosphate => Fructose 1,6-bisphosphate; enzyme: Fructose-bisphosphate aldolase class 1 (fbaB), Fructose-bisphosphate aldolase class 2 (fbaA)
9. D-Glyceraldehyde 3-phosphate + NAD + Phosphate => Glyceric acid 1,3-biphosphate + NADH + Hydrogen ion; enzyme: Glyceraldehyde-3-phosphate dehydrogenase A (gapA)
10. Glyceric acid 1,3-biphosphate + NADH + Hydrogen ion => NAD + Phosphate + D-Glyceraldehyde 3-phosphate; enzyme: Glyceraldehyde-3-phosphate dehydrogenase A (gapA)
11. D-Glyceraldehyde 3-phosphate <=> Dihydroxyacetone phosphate; enzyme: Triosephosphate isomerase (tpiA)
12. Fructose 6-phosphate + Phosphate => Fructose 1,6-bisphosphate + Water; enzyme: Fructose-1,6-bisphosphatase class 1 (fbp), Fructose-1,6-bisphosphatase class 2 (glpX)
13. Phosphoenolpyruvic acid + Adenosine diphosphate + Hydrogen ion + ADP => Adenosine triphosphate + Pyruvic acid; enzyme: Pyruvate kinase I (pykF), Pyruvate kinase II (pykA)

Proteins:
2,3-bisphosphoglycerate-dependent phosphoglycerate mutase (gpmA, b0755, P62707); 2,3-bisphosphoglycerate-independent phosphoglycerate mutase (gpmI, b3612, P37689); 6-phospho-beta-glucosidase (chbF, b1734, P17411); 6-phospho-beta-glucosidase AscB (ascB, b2716, P24240); 6-phospho-beta-glucosidase BglA (bglA, b2901, Q46829); 6-phospho-beta-glucosidase BglB (bglB, b3721, P11988); 6-phosphofructokinase isozyme 1 (pfkA, b3916, P0A796); 6-phosphofructokinase isozyme 2 (pfkB, b1723, P06999); Acetyl-coenzyme A synthetase (acs, b4069, P27550); Alcohol dehydrogenase, propanol-preferring (adhP, b1478, P39451); Aldehyde dehydrogenase B (aldB, b3588, P37685); Aldehyde reductase Ahr (ahr, b4269, P27250); Aldehyde reductase YahK (yahK, b0325, P75691); Aldehyde-alcohol dehydrogenase (adhE, b1241, P0A9Q7); Aldose 1-epimerase (galM, b0756, P0A9C3); Alpha-D-glucose 1-phosphate phosphatase YihX (yihX, b3885, P0A8Y3); Ascorbate-specific phosphotransferase enzyme IIA component (ulaC, b4195, P69820); Ascorbate-specific phosphotransferase enzyme IIB component (ulaB, b4194, P69822); Dihydrolipoyl dehydrogenase (lpdA, b0116, P0A9P0); Dihydrolipoyllysine-residue acetyltransferase component of pyruvate dehydrogenase complex (aceF, b0115, P06959); Enolase (eno, b2779, P0A6P9); Fructose-1,6-bisphosphatase class 1 (fbp, b4232, P0A993); Fructose-1,6-bisphosphatase class 2 (glpX, b3925, P0A9C9); Fructose-bisphosphate aldolase class 1 (fbaB, b2097, P0A991); Fructose-bisphosphate aldolase class 2 (fbaA, b2925, P0AB71); Fructose-like PTS system EIIBC component (frvB, b3899, P32154); Fructose-like phosphotransferase enzyme IIA component (frvA, b3900, P32155); Fructose-like phosphotransferase enzyme IIB component 1 (fryB, b2387, P69808); Fructose-like phosphotransferase enzyme IIB component 2 (frwB, b3950, P69816); Fructose-like phosphotransferase enzyme IIB component 3 (frwD, b3953, P32676); Galactitol-specific phosphotransferase enzyme IIA component (gatA, b2094, P69828); Galactitol-specific phosphotransferase enzyme IIB component (gatB, b2093, P37188); Glucitol/sorbitol-specific phosphotransferase enzyme IIA component (srlB, b2704, P05706); Glucitol/sorbitol-specific phosphotransferase enzyme IIB component (srlE, b2703, P56580); Glucokinase (glk, b2388, P0A6V8); Glucose-1-phosphatase (agp, b1002, P19926); Glucose-6-phosphate isomerase (pgi, b4025, P0A6T1); Glucose-specific phosphotransferase enzyme IIA component (crr, b2417, P69783); Glyceraldehyde-3-phosphate dehydrogenase A (gapA, b1779, P0A9B2); Heat-responsive suppressor hrsA (hrsA, b0731, P54745); Mannitol-specific cryptic phosphotransferase enzyme IIA component (cmtB, b2934, P69824); Multiphosphoryl transfer protein (fruB, b2169, P69811); N,N'-diacetylchitobiose-specific phosphotransferase enzyme IIA component (chbA, b1736, P69791); N,N'-diacetylchitobiose-specific phosphotransferase enzyme IIB component (chbB, b1738, P69795); N-acetylgalactosamine-specific phosphotransferase enzyme IIB component 1 (agaB, b3138, P42909); N-acetylgalactosamine-specific phosphotransferase enzyme IIB component 2 (agaV, b3133, P42904); Nitrogen regulatory protein (ptsN, b3204, P69829); PTS system N-acetylglucosamine-specific EIICBA component (nagE, b0679, P09323); PTS system N-acetylmuramic acid-specific EIIBC component (murP, b2429, P77272); PTS system arbutin-, cellobiose-, and salicin-specific EIIBC component (ascF, b2715, P24241); PTS system beta-glucoside-specific EIIBCA component (bglF, b3722, P08722); PTS system fructose-specific EIIBC component (fruA, b2167, P20966); PTS system glucose-specific EIICB component (ptsG, b1101, P69786); PTS system maltose- and glucose-specific EIICB component (malX, b1621, P19642); PTS system mannitol-specific EIICBA component (mtlA, b3599, P00550); PTS system mannitol-specific cryptic EIICB component (cmtA, b2933, P69826); PTS system mannose-specific EIIAB component (manX, b1817, P69797); PTS system trehalose-specific EIIBC component (treB, b4240, P36672); Phosphoenolpyruvate carboxykinase [ATP] (pckA, b3403, P22259); Phosphoglucomutase (pgm, b0688, P36938); Phosphoglycerate kinase (pgk, b2926, P0A799); Probable phosphoglycerate mutase gpmB (gpmB, b4395, P0A7A2); Probable pyruvate-flavodoxin oxidoreductase (ydbK, b1378, P52647); Putative phosphotransferase IIA component sgcA (sgcA, b4302, P39363); Putative phosphotransferase enzyme IIA component yadI (yadI, b0129, P36881); Putative phosphotransferase enzyme IIB component sgcB (sgcB, b4565, P58035); Pyruvate dehydrogenase E1 component (aceE, b0114, P0AFG8); Pyruvate kinase I (pykF, b1676, P0AD61); Pyruvate kinase II (pykA, b1854, P21599); S-(hydroxymethyl)glutathione dehydrogenase (frmA, b0356, P25437); Triosephosphate isomerase (tpiA, b3919, P0A858); conserved protein (yeaD, b1780, P39173); ethanol dehydrogenase involved in ethanolamine utilization; aldehyde reductase, converts acetaldehyde to ethanol (eutG, b2453, P76553); predicted Fe-containing alcohol dehydrogenase, Pfam00465 family (yiaY, b3589, P37686)

Metabolites:
2,3-Diphosphoglyceric acid; 2-Phospho-D-glyceric acid; 3-Phospho-D-glycerate; 3-phospho-D-glyceroyl phosphate; ADP; Acetaldehyde; Acetic acid; Acetyl-CoA; Adenosine monophosphate; Adenosine triphosphate; Aldehyde; Alpha-D-glucose 6-phosphate; Arbutin 6-phosphate; Carbon dioxide; Cellobiose-6-phosphate; Coenzyme A; D-Glucose; D-Glyceraldehyde 3-phosphate; Dihydroxyacetone phosphate; Enzyme N6-(dihydrolipoyl)lysine; Ethanol; Fructose 1,6-bisphosphate; Fructose 6-phosphate; Glucose 1-phosphate; Glucose 6-phosphate; Glyceric acid 1,3-biphosphate; Hydrogen ion; Ketone; L-Lactic acid; NAD; NADH; NADP; NADPH; Oxalacetic acid; Phosphate; Phosphoenolpyruvic acid; Pyrophosphate; Pyruvic acid; S-(Hydroxymethyl)glutathione; S-Formylglutathione; Salicin; Salicin 6-phosphate; Secondary alcohol; Sugar phosphate; Thiamine pyrophosphate; Water; alpha-D-Glucose; b-D-Glucose; beta-D-Fructose 1,6-bisphosphate; beta-D-Fructose 6-phosphate; beta-D-Glucose 6-phosphate